Causal activity model. Organism: Xenopus laevis.

1. activity of kcp.L [recessive mutant phenotype: PMID 31490923]
   part of: heart valve development [PMID 31490923]

Gene products: kcp.L

Model: XB-ART-56270:Conservation and divergence of protein pathways in the vertebrate heart. PMID:31490923.